IGF1 mutation
KEGG variant 3479v1, Homo sapiens
Type: Loss of function
Gene: IGF1  insulin-like growth factor 1 isoform 3 preproprotein

[Variations]
* mutations; OmimVar: 147440

[Networks]
* GHRH-GH-IGF signaling (nt06324)

[Diseases]
* Insulin-like growth factor I deficiency (H02040)

[References]
* Shaheen R et al. Genomic analysis of primordial dwarfism reveals novel disease genes. Genome Res 24:291-9 (2014) doi:10.1101/gr.160572.113
* Walenkamp MJ et al. Homozygous and heterozygous expression of a novel insulin-like growth factor-I mutation. J Clin Endocrinol Metab 90:2855-64 (2005) doi:10.1210/jc.2004-1254
* Savage MO et al. Genetic Defects in the Growth Hormone-IGF-I Axis Causing Growth Hormone Insensitivity and Impaired Linear Growth. Front Endocrinol (Lausanne) 2:95 (2011) doi:10.3389/fendo.2011.00095
* Perrini S et al. The GH/IGF1 axis and signaling pathways in the muscle and bone: mechanisms underlying age-related skeletal muscle wasting and osteoporosis. J Endocrinol 205:201-10 (2010) doi:10.1677/JOE-09-0431
